Organism: Homo sapiens

Regulation collected from pathway and interaction resources:
- AR (Androgen receptor) regulates transcription of [this gene product] [HTRIdb; PMID 20610535]
- ZNF263 (Zinc finger protein 263) regulates transcription of [this gene product] [ENCODE-proximal, PAZAR, ReMap, DoRothEA confidence B; PMID 19887448]
- Transcription factors without a cited paper, each regulates transcription of [this gene product]: E2F1, E2F4 [PAZAR, RegNetwork, TRED, DoRothEA confidence A]

Intercellular roles and location: ecm, extracellular, intracellular

Target: PDXK
Identifier: O00764
Protein name: Pyridoxal kinase